Organism: Bradyrhizobium sp. (strain ORS 278)

Sub-pathway: nicotinate D-ribonucleotide from nicotinate
Step 1 of 1: Nicotinate phosphoribosyltransferase, gene pncB (BRADO0323), UniProt A4YK54, EC 6.3.4.21
  5-phospho-alpha-D-ribose 1-diphosphate + nicotinate + ATP + H2O = nicotinate beta-D-ribonucleotide + ADP + phosphate + diphosphate [RHEA:36163]
  Function: Catalyzes the synthesis of beta-nicotinate D-ribonucleotide from nicotinate and 5-phospho-D-ribose 1-phosphate at the expense of ATP.
  Evidence for the pathway: by sequence model

Sub-pathway: deamido-NAD(+) from nicotinate D-ribonucleotide
Step 1 of 1: Probable nicotinate-nucleotide adenylyltransferase, gene nadD (BRADO0429), UniProt A4YKF0, EC 2.7.7.18
  nicotinate beta-D-ribonucleotide + ATP + H(+) = deamido-NAD(+) + diphosphate [RHEA:22860]
  Function: Catalyzes the reversible adenylation of nicotinate mononucleotide (NaMN) to nicotinic acid adenine dinucleotide (NaAD).
  Evidence for the pathway: by sequence model

Pathway: NAD(+) biosynthesis (cofactor biosynthesis) in Bradyrhizobium sp. (strain ORS 278).
